TNK1 (tyrosine kinase, non-receptor, 1)
Signalling relations curated in SPIKE. Organism: Homo sapiens.

Interacts with: SFN [PMID 15778465]